YNCO0002W (SGD:S000006746)
Organism: Saccharomyces cerevisiae S288C
Type: Gene Ontology causal activity model

Annotated activities:
- YNCO0002W acts in translational elongation [PMID 9023104]
- YNCO0002W has triplet codon-amino acid adaptor activity [PMID 9023104]
Other statements:
- YNCO0002W (located in cytosol) [PMID 9023104]